Candidate Homo sapiens genes, from OCR of the figure and alias matching: IGF1, TSC2, TSC1, RHEB, ELF2, EIF4E, RPS6

Caption: Regulation of mRNA translation initiation by the mechanistic target of rapamycin complex 1(mTORC1) signaling pathway.
Paper: Emerging role for regulated in development and DNA damage 1 (REDD1) in the regulation of skeletal muscle metabolism. Bradley S. Gordon, et al. Am J Physiol Endocrinol Metab. 2016 Jul 1;311(1):E157-E174. PMC4967146, F1
Pathway figure: Regulation of mRNA translation initiation by the mechanistic target of rapamycin complex 1(mTORC1) signaling pathway
